MNXR114512: 6-deoxy-6-sulfo-D-gluconate hydro-lyase (2-dehydro-3,6-dideoxy-6-sulfo-D-gluconate-forming)

Reaction: 2-dehydro-3,6-dideoxy-6-sulfo-D-gluconate + H2O = 6-deoxy-6-sulfo-D-gluconate
Mass and charge balanced.
EC numbers: 4.2.1.162 (6-deoxy-6-sulfo-D-gluconate dehydratase)

The same reaction in each source database:
- KEGG R11214 (6-deoxy-6-sulfo-D-gluconate hydro-lyase (2-dehydro-3,6-dideoxy-6-sulfo-D-gluconate-forming)): 6-Deoxy-6-sulfo-D-gluconate <=> 2-Dehydro-3,6-dideoxy-6-sulfo-D-gluconate + H2O
- MetaCyc RXN-17097: 6-deoxy-6-sulfo-D-gluconate => 2-dehydro-3,6-dideoxy-6-sulfo-D-gluconate + H2O
- Rhea 47912: 6-deoxy-6-sulfo-D-gluconate = 2-dehydro-3,6-dideoxy-6-sulfo-D-gluconate + H2O
- ModelSEED rxn43870: 6-deoxy-6-sulfo-D-gluconate = H2O + 2-dehydro-3,6-dideoxy-6-sulfo-D-gluconate
